Signalling family: Signaling by Progonadoliberin
Organism: Homo sapiens
Source: CellPhoneDB v5

Ligand -> receptor pairs (+ joins subunits):
GNRH2 -> GNRHR (ligand-receptor)
GNRH2 -> GNRHR2 (ligand-receptor)
GNRH1 -> GNRHR (ligand-receptor)
GNRH1 -> GNRHR2 (ligand-receptor)

Ligand-side genes: GNRH1 (Progonadoliberin-1); GNRH2 (Progonadoliberin-2)
Receptor genes: GNRHR (Gonadotropin-releasing hormone receptor); GNRHR2 (Putative gonadotropin-releasing hormone II receptor)